# HNK-1 glycolipid
KEGG glycan G00390
Also called: HexLK1; IV3SO4GlcA-nLc6-Cer; SGGL-2; (Gal)3 (Glc)1 (GlcA)1 (GlcNAc)2 (S)1 (Cer)1

Properties:
- Mass: 1311.1 (Cer)
- Composition: (Gal)3 (Glc)1 (GlcA)1 (GlcNAc)2 (S)1 (Cer)1

Classification:
- Glycan epitopes [br08111.html]

Cross-references:
- CCSD
- :
- 1250
- 11604
- 16706
- 17005
- 17018
- 18170
- 19222
- 19225
- 20332
- 20343
- 22180
- 22189
- 22201
- 26851
- 27848
- 28511
- 35287
- 35441
- 35985
- 37246
- 37270
- 37650
- 38295
- 42775
- 48907
- GlyTouCan:
- G10503MP
- JCGGDB:
- JCGG-STR024707
- GlycoEpitope:
- EP0001
